Relations of Homo sapiens LSP1 in Comparative Toxicogenomics Database, through Pathway Commons
Gene-to-gene relations here were derived automatically, often by joining two papers through a shared chemical. They need not mean that one gene acts on the other.

LSP1 has its expression controlled by TGFB1 [PMID 30165855].
LSP1 is affected by 17beta-estradiol [PMID 30165855]; Aflatoxin B2 alpha [PMID 30157460]; Arsenic [PMID 25304211]; Arsenic Trioxide [PMID 15761015, 15894607]; N(alpha)-methyl-L-tryptophan [PMID 31054353]; Selenium [PMID 19244175]; aflatoxin B1 [PMID 30157460]; all-trans-retinoic acid [PMID 12875902, 15498508, 15894607, 20488242]; benzo[a]pyrene [PMID 21871943, 22316170, 27901495, 30157460, 32234424]; benzo[e]pyrene [PMID 30157460]; bisphenol A [PMID 25047013, 30816183, 32145629, 32528016]; bisphenol F [PMID 31601247]; butanal [PMID 26079696]; calcitriol [PMID 12875902, 26485663]; cisplatin [PMID 27392435]; copper(II) sulfate [PMID 19549813]; cyclosporin A [PMID 27989131]; deoxynivalenol [PMID 31863870]; dexamethasone [PMID 25047013]; diazinon [PMID 22964155]; fulvestrant [PMID 31601247]; methapyrilene [PMID 30157460]; methotrexate [PMID 17400583]; nickel sulfate [PMID 22714537]; niclosamide [PMID 36318118].
LSP1 is affected by ozone [PMID 35430440]; perfluorooctane-1-sulfonic acid [PMID 27153767]; potassium chromate [PMID 22714537]; silicon dioxide [PMID 25895662]; sulforaphane [PMID 26833863]; tamibarotene [PMID 15498508]; triclosan [PMID 30510588]; tris(2-butoxyethyl) phosphate [PMID 29024780]; valproic acid [PMID 29154799].